A biosynthetic gene cluster
Organism: Candidatus Endobugula sertula (NCBI taxon 62101)
Biosynthetic class: PKS
Locus: DQ889942.1
Annotation: completeness unknown, quality questionable.

Genes, in cluster order
- ABM63536.1: transposase-like protein. predicted role: other
- bryP (ABM63531.1): BryP. predicted role: biosynthetic, additional; domain order PKS_AT - PKS_AT
- bryQ (ABM63532.1): BryQ. predicted role: biosynthetic; domain order PKS_KS(Enediyne-KS)
- BryR (ABM63533.1): BryR. predicted role: biosynthetic; domains Chal_sti_synt_N
- BryS (ABM63534.1): BryS
- ABM63535.1: oxidoreductase

References: PMID 17253852

This cluster makes bryostatin (MIBiG BGC0000205).

Compounds
- bryostatin: C42H64O15, 808.4245 Da; SMILES CCC(C)C(=O)OC1CC2CC(CC(=O)OC(CC3C/C(=C\C(=O)OC)/CC(O3)(C(/C=C/C4C/C(=C/C(=O)OC)/CC(O4)CC(C1(C)C)(O2)O)(C)C)O)C(C)O)O; database ids pubchem:6438934